TFIIE complex

Organism: Homo sapiens

Subunits:
General transcription factor IIE subunit 1 (GTF2E1, UniProt P29083). Recruits TFIIH to the initiation complex and stimulates the RNA polymerase II C-terminal domain kinase and DNA-dependent ATPase activities of TFIIH. Both TFIIH and TFIIE are required for promoter clearance by RNA polymerase.
Transcription initiation factor IIE subunit beta (GTF2E2, UniProt P29084). Recruits TFIIH to the initiation complex and stimulates the RNA polymerase II C-terminal domain kinase and DNA-dependent ATPase activities of TFIIH. Both TFIIH and TFIIE are required for promoter clearance by RNA polymerase.